Automatic matches of the figure's words to Homo sapiens gene names (unchecked): RHO, PKN2, PKN1, C3, IL18

Caption: Proposed molecular mechanism of regulation of the pyrin inflammasome. Geranylgeranylation (mevalonate kinase pathway) and release of GEF-H1 (i.e., through the microtubule polymerization inhibitor colchicine) induce RhoA activity. RhoA effector kinases, PKN1 and PKN2, cause subsequent phosphorylation of pyrin and binding to inhibitory proteins 14-3-3. This mechanism is enhanced by PKN1/2 activating substances and release of GEF-H1, while low GEF-H1 or defective MVK-pathway function leads to inactivation of PKN1/2. Decreased phosphorylation of pyrin is associated with pyrin inflammasome activation and release of mature IL-1β and IL-18. The release of IL-1β and IL-18 is further facilitated by the production of the plasma membrane pore-forming N-terminal fragment of gasdermin D.
Paper: The Pyrin Inflammasome in Health and Disease. Oskar Schnappauf, et al. Front Immunol. 2019;10:1745. PMC6698799, F4
Pathway figure: Proposed molecular mechanism of regulation of the pyrin inflammasome
